Left side:
- di-(9Z)-octadecenoylglycerol [dioleoylglycerol]: CHEBI:75945; formula C39H72O5, charge 0; SMILES [1*]OCC(COC(=O)CCCCCCC/C=C\CCCCCCCC)O[2*]
- (9Z)-octadecenoyl-CoA [oleoyl-CoA(4−)]: CHEBI:57387; formula C39H64N7O17P3S, charge -4; SMILES CCCCCCCC/C=C\CCCCCCCC(=O)SCCNC(=O)CCNC(=O)[C@H](O)C(C)(C)COP(=O)([O-])OP(=O)([O-])OC[C@H]1O[C@@H](n2cnc3c(N)ncnc32)[C@H](O)[C@@H]1OP(=O)([O-])[O-]
Right side:
- 1,2,3-tri-(9Z-octadecenoyl)-glycerol [triolein]: CHEBI:53753; formula C57H104O6, charge 0; SMILES CCCCCCCC/C=C\CCCCCCCC(=O)OCC(COC(=O)CCCCCCC/C=C\CCCCCCCC)OC(=O)CCCCCCC/C=C\CCCCCCCC
- CoA [coenzyme A(4−)]: CHEBI:57287; formula C21H32N7O16P3S, charge -4; SMILES CC(C)(COP(=O)([O-])OP(=O)([O-])OC[C@H]1O[C@@H](n2cnc3c(N)ncnc32)[C@H](O)[C@@H]1OP(=O)([O-])[O-])[C@@H](O)C(=O)NCCC(=O)NCCS
Reaction SMILES (left to right): [1*]OCC(COC(=O)CCCCCCC/C=C\CCCCCCCC)O[2*].CCCCCCCC/C=C\CCCCCCCC(=O)SCCNC(=O)CCNC(=O)[C@H](O)C(C)(C)COP(=O)([O-])OP(=O)([O-])OC[C@H]1O[C@@H](N2C=NC3=C2N=CN=C3N)[C@H](O)[C@@H]1OP(=O)([O-])[O-]>>CCCCCCCC/C=C\CCCCCCCC(=O)OCC(COC(=O)CCCCCCC/C=C\CCCCCCCC)OC(=O)CCCCCCC/C=C\CCCCCCCC.CC(C)(COP(=O)([O-])OP(=O)([O-])OC[C@H]1O[C@@H](N2C=NC3=C2N=CN=C3N)[C@H](O)[C@@H]1OP(=O)([O-])[O-])[C@@H](O)C(=O)NCCC(=O)NCCS
Status: approved, chemically balanced.

Enzymes curated in Swiss-Prot (11 proteins, 1 organisms):
- Mycobacterium tuberculosis (strain ATCC 25618 / H37Rv): Rv3740c, Putative diacyglycerol O-acyltransferase Rv3740c (P9WKA5; physiological direction left-to-right; experimental; PMID:15262939); Rv3480c, Putative diacyglycerol O-acyltransferase Rv3480c (P9WKA7; physiological direction left-to-right; experimental; PMID:15262939); Rv3371, Putative diacyglycerol O-acyltransferase Rv3371 (P9WKA9; physiological direction left-to-right; experimental; PMID:15262939); Rv3087, Putative diacyglycerol O-acyltransferase Rv3087 (P9WKB1; physiological direction left-to-right; experimental; PMID:15262939); Rv2285, Putative diacyglycerol O-acyltransferase Rv2285 (P9WKB5; physiological direction left-to-right; experimental; PMID:15262939); Rv0221, Putative diacyglycerol O-acyltransferase Rv0221 (P9WKB7; physiological direction left-to-right; experimental; PMID:15262939); Rv1760, Putative diacyglycerol O-acyltransferase Rv1760 (P9WKB9; physiological direction left-to-right; experimental; PMID:15262939); tgs4, Probable diacyglycerol O-acyltransferase Tgs4 (P9WKC3; physiological direction left-to-right; experimental; PMID:15262939); tgs3, Probable diacyglycerol O-acyltransferase tgs3 (P9WKC5; physiological direction left-to-right; experimental; PMID:15262939); tgs2, Probable diacyglycerol O-acyltransferase tgs2 (P9WKC7; physiological direction left-to-right; experimental; PMID:15262939); tgs1, Probable diacyglycerol O-acyltransferase tgs1 (P9WKC9; physiological direction left-to-right; experimental; PMID:15262939)

Literature: PMID:15262939

These participants make up RHEA:45780: di-(9Z)-octadecenoylglycerol + (9Z)-octadecenoyl-CoA = 1,2,3-tri-(9Z-octadecenoyl)-glycerol + CoA
General form of 3 reaction(s):
- 1,2-di-(9Z-octadecenoyl)-sn-glycerol + (9Z)-octadecenoyl-CoA = 1,2,3-tri-(9Z-octadecenoyl)-glycerol + CoA (RHEA:38219)
- 1,3-di-(9Z-octadecenoyl)-glycerol + (9Z)-octadecenoyl-CoA = 1,2,3-tri-(9Z-octadecenoyl)-glycerol + CoA (RHEA:38435)
- 2,3-di-(9Z)-octadecenoyl-sn-glycerol + (9Z)-octadecenoyl-CoA = 1,2,3-tri-(9Z-octadecenoyl)-glycerol + CoA (RHEA:38439)
